Curated chemical-gene interactions, Comparative Toxicogenomics Database
Organism: Homo sapiens

Interactions in context:
- the compound inhibits the reaction [Zinc Oxide analog results in increased expression of CGAS protein] (PMID 36368621)
- the compound inhibits the reaction [Zinc Oxide analog results in increased expression of GCLM protein] (PMID 36368621)
- the compound inhibits the reaction [Zinc Oxide analog results in increased expression of HMOX1 protein] (PMID 36368621)
- the compound inhibits the reaction [Zinc Oxide analog results in increased expression of STING1 protein] (PMID 36368621)

Effects on cell and tissue processes:
- [the compound inhibits the reaction [Zinc Oxide analog results in increased expression of CGAS protein]] which results in increased negative regulation of reactive oxygen species biosynthetic process, in Bronchi, Epithelial Cells (PMID 36368621)

Compound: RU.521 (MeSH C000626046)
